TRNA-queuosine biosynthesis in Clostridium perfringens (strain SM101 / Type A)

Class: tRNA modification

Member: S-adenosylmethionine:tRNA ribosyltransferase-isomerase, gene queA (CPR_1913), UniProt Q0SRN4, EC 2.4.99.17
  7-aminomethyl-7-carbaguanosine(34) in tRNA + S-adenosyl-L-methionine = epoxyqueuosine(34) in tRNA + adenine + L-methionine + 2 H(+) [RHEA:32155]
  Location: Cytoplasm
  Evidence for the pathway: by sequence model
Member: Queuine tRNA-ribosyltransferase, gene tgt (CPR_1912), UniProt Q0SRN5, EC 2.4.2.29
  7-aminomethyl-7-carbaguanine + guanosine(34) in tRNA = 7-aminomethyl-7-carbaguanosine(34) in tRNA + guanine [RHEA:24104]
  Cofactors: Zn(2+)
  Evidence for the pathway: by sequence model
